pentacene
Rattus norvegicus, Comparative Toxicogenomics Database, MeSH C523499

Pentacene results in increased activity of protein:
- Ahr (PMID 28104439)

Interactions in context:
- pentacene affects the reaction [Benzo(a)pyrene binds to AHR protein] (PMID 29471110)
